# hsa-miR-642a-3p

Organism: Homo sapiens
Source: DIANA-TarBase

Experimentally supported targets (13):
- HLA-DQA2 (major histocompatibility complex, class II, DQ alpha 2)
- NLRP5 (NLR family pyrin domain containing 5)
- AIG1 (androgen induced 1)
- CDKN1A (cyclin dependent kinase inhibitor 1A)
- ZNF367 (zinc finger protein 367)
- VIRMA (vir like m6A methyltransferase associated)
- CYFIP1 (cytoplasmic FMR1 interacting protein 1)
- RELCH (RAB11 binding and LisH domain, coiled-coil and HEAT repeat containing)
- ATPAF1 (ATP synthase mitochondrial F1 complex assembly factor 1)
- LNPEP (leucyl and cystinyl aminopeptidase)
- CBL (Cbl proto-oncogene)
- TRIM32 (tripartite motif containing 32)
- SFT2D1 (SFT2 domain containing 1)
